1-(4-chlorophenyl)piperazine
Homo sapiens, Comparative Toxicogenomics Database, MeSH C026386

Interactions in context:
- 1-(4-chlorophenyl)piperazine inhibits the reaction [gamma-Aminobutyric Acid results in increased activity of [GABRA1 protein binds to GABRB2 protein binds to GABRG2 protein]] (PMID 26344803)
